CTP biosynthesis via de novo pathway in Methanopyrus kandleri (strain AV19 / DSM 6324 / JCM 9639 / NBRC 100938)

Class: Pyrimidine metabolism

Sub-pathway: UDP from UMP (UMPK route)
Step 1 of 1: Uridylate kinase, gene pyrH (MK0760), UniProt Q8TXB4, EC 2.7.4.22
  UMP + ATP = UDP + ADP [RHEA:24400]
  Regulation: Inhibited by UTP.
  Location: Cytoplasm
  Evidence for the pathway: by sequence model

Sub-pathway: CTP from UDP
Step 2 of 2: CTP synthase, gene pyrG (MK0205), UniProt Q8TYT7, EC 6.3.4.2
  UTP + L-glutamine + ATP + H2O = CTP + L-glutamate + ADP + phosphate + 2 H(+) [RHEA:26426]
  L-glutamine + H2O = L-glutamate + NH4(+) [RHEA:15889]
  UTP + NH4(+) + ATP = CTP + ADP + phosphate + 2 H(+) [RHEA:16597]
  Regulation: Allosterically activated by GTP, when glutamine is the substrate; GTP has no effect on the reaction when ammonia is the substrate. The allosteric effector GTP functions by stabilizing the protein conformation that binds the tetrahedral intermediate(s) formed during glutamine hydrolysis. Inhibited by the product CTP, via allosteric rather than competitive inhibition.
  Evidence for the pathway: by sequence model
